fidarestat
Homo sapiens, Comparative Toxicogenomics Database, MeSH C077139

Fidarestat results in decreased phosphorylation of protein:
- JAK1, MAPK1, MAPK3, STAT6 (PMID 21203431)

Fidarestat results in decreased susceptibility to protein:
- IL13 (PMID 21203431)

Interactions in context:
- fidarestat binds to and results in decreased activity of AKR1B1 protein (PMID 23295227)
- NADP binds to AKR1B1 protein binds to fidarestat (PMID 23295227)
- fidarestat binds to and results in decreased activity of AKR1B10 protein mutant form (PMID 23295227)
- NADP binds to AKR1B10 protein mutant form binds to fidarestat (PMID 23295227)
- fidarestat inhibits the reaction [IL13 protein results in increased expression of and results in increased secretion of MUC5AC protein] (PMID 21203431)
- fidarestat inhibits the reaction [IL13 protein results in increased expression of MUC5AC mRNA] (PMID 21203431)
- fidarestat inhibits the reaction [IL13 protein results in increased expression of SPDEF mRNA] (PMID 21203431)
- fidarestat inhibits the reaction [IL13 protein results in increased expression of SPDEF protein] (PMID 21203431)
- fidarestat inhibits the reaction [IL13 protein results in increased phosphorylation of JAK1 protein] (PMID 21203431)
- fidarestat inhibits the reaction [IL13 protein results in increased phosphorylation of MAPK1 protein] (PMID 21203431)
- fidarestat inhibits the reaction [IL13 protein results in increased phosphorylation of MAPK3 protein] (PMID 21203431)
- fidarestat inhibits the reaction [IL13 protein results in increased phosphorylation of STAT6 protein] (PMID 21203431)
